MOCO_RNA_motif regulon
Citrobacter koseri ATCC BAA-895, RegPrecise 3

Biological process: Molybdopterin biosynthesis
Effector: Molybdenum
Regulator family: RF01055
Regulog: MOCO_RNA_motif - Enterobacteriales
Regulator type: RNA regulatory element
Size: 5 genes in 1 operons
Method: comparative genomics reconstruction; positions are relative to the first gene's start codon

Regulated operons:
- moaA-moaB-moaC-moaD-moaE. Element: ATGCTTAAAAAGACA... at -102 (score 81.8). Genes: moaA (CKO_02345): Molybdenum cofactor biosynthesis protein MoaA; moaB (CKO_02344): Molybdenum cofactor biosynthesis protein MoaB; moaC (CKO_02343): Molybdenum cofactor biosynthesis protein MoaC; moaD (CKO_02342): Molybdopterin synthase small subunit; moaE (CKO_02341): Molybdopterin synthase catalytic subunit.
